Pyruvate metabolism in Escherichia coli IAI1
Subsystem of iECIAI1_1343, a genome-scale metabolic model of Escherichia coli IAI1. It holds 11 reactions and 37 genes.
The model file names no subsystems; reactions are grouped by the subsystem or pathway that their identifiers have in BiGG, VMH, KEGG or MetaCyc, so a group may be only a fragment of its pathway.

reaction | equation | compartment | EC | gene rule | PMID
ACKr: Acetate kinase | Acetate + ATP C10H12N5O13P3 <-> Acetyl phosphate + ADP C10H12N5O10P2 | cytosol | 2.7.2.15, 2.7.2.1 | tdcD or ackA or purT | -
PTAr: Phosphotransacetylase | Acetyl-CoA + Phosphate <-> Acetyl phosphate + Coenzyme A | cytosol | 2.3.1.8 | pta or eutI | -
ACS: Acetyl-CoA synthetase | Acetate + ATP C10H12N5O13P3 + Coenzyme A -> Acetyl-CoA + AMP C10H12N5O7P + Diphosphate | cytosol | 6.2.1.1 | acs | -
ACALD: Acetaldehyde dehydrogenase (acetylating) | Acetaldehyde + Coenzyme A + Nicotinamide adenine dinucleotide <-> Acetyl-CoA + H+ + Nicotinamide adenine dinucleotide - reduced | cytosol | 1.2.1.10 | mhpF or adhE | -
POR5: Pyruvate synthase | Coenzyme A + 2 Flavodoxin semi oxidized + Pyruvate <-> Acetyl-CoA + CO2 + 2 Flavodoxin reduced + H+ | cytosol | - | (fldA and ydbK) or (fldB and ydbK) | -
ALCD2x: Alcohol dehydrogenase (ethanol) | Ethanol + Nicotinamide adenine dinucleotide <-> Acetaldehyde + H+ + Nicotinamide adenine dinucleotide - reduced | cytosol | 1.1.1.71, 1.1.1.1 | adhP or adhE or frmA | -
LDH_D: D-lactate dehydrogenase | D-Lactate + Nicotinamide adenine dinucleotide <-> H+ + Nicotinamide adenine dinucleotide - reduced + Pyruvate | cytosol | 1.1.1.28 | dld or ldhA | -
PFL: Pyruvate formate lyase | Coenzyme A + Pyruvate -> Acetyl-CoA + Formate | cytosol | 2.3.1.54 | (pflA and tdcE) or (pflD and pflC) or ((pflA and tdcE) and yfiD) | -
FHL: Formate-hydrogen lyase | Formate + H+ -> CO2 + Hydrogen | cytosol | - | (fdhF and (hyfA and hyfB and hyfC and hyfD and hyfE and hyfF and hyfG and hyfH and hyfI and hyfJ)) or (fdhF and (hycG and hycF and hyfG and hycD and hycC and hycB)) | - Closed in the default model.
PFOR: Pyruvate flavodoxin oxidoreductase | Coenzyme A + Flavodoxin (oxidized) - obsolete + H+ + Pyruvate -> Acetyl-CoA + CO2 + Flavodoxin (reduced) - obsolete | cytosol | 1.2.7.-, 1.2.7.1 | (fldA and ydbK) or (fldB and ydbK) | -
OAADC: Oxaloacetate decarboxylase | H+ + Oxaloacetate -> CO2 + Pyruvate | cytosol | 4.1.1.3, 1.1.1.38, 1.1.1.40 | eda | -

Genes: tdcD, ackA, purT, acs, adhP, adhE, frmA, dld, ldhA, pta, eutI, mhpF, fdhF, hyfA, hyfB, hyfC, hyfD, hyfE, hyfF, hyfG, hyfH, hyfI, hyfJ, hycG, hycF, hycD, hycC, hycB, eda, fldA, ydbK, fldB, pflA, tdcE, pflD, pflC, yfiD